MNXR158964: Oxidation of S-ibuprofen to 3-hydroxy-ibuprofen in heaptocytes

Reaction: 3-hydroxy S-ibuprofen (MNXM1091804) + NADP(+) (MNXM5) + H2O (WATER) = Ibuprofen-S (MNXM1093222) + O2 (MNXM735438) + NADPH (MNXM738702)
Not balanced or not checked.
Compounds:
- 3-hydroxy S-ibuprofen (MNXM1091804; biggM:3hibup__S)
- NADP(+) (MNXM5; chebi:58349), C21H25N7O17P3, charge -3, SMILES NC(=O)C1=CC=C[N+]([C@@H]2O[C@H](COP(=O)([O-])OP(=O)([O-])OC[C@H]3O[C@@H](N4C=NC5=C4N=CN=C5N)[C@H](OP(=O)([O-])[O-])[C@@H]3O)[C@@H](O)[C@H]2O)=C1
- H2O (WATER; mnx:WATER), H2O, charge 0, SMILES [H]O[H]
- Ibuprofen-S (MNXM1093222; biggM:ibup__S)
- O2 (MNXM735438; chebi:15379), O2, charge 0, SMILES O=O
- NADPH (MNXM738702; chebi:57783), C21H26N7O17P3, charge -4, SMILES NC(=O)C1=CN([C@@H]2O[C@H](COP(=O)([O-])OP(=O)([O-])OC[C@H]3O[C@@H](N4C=NC5=C4N=CN=C5N)[C@H](OP(=O)([O-])[O-])[C@@H]3O)[C@@H](O)[C@H]2O)C=CC1

The same reaction in each source database:
- BiGG IBUP_SCYP3hep (Oxidation of S-ibuprofen to 3-hydroxy-ibuprofen in heaptocytes): H2O H2O + Nicotinamide adenine dinucleotide phosphate + 3-hydroxy S-ibuprofen = H+ + Nicotinamide adenine dinucleotide phosphate - reduced + O2 O2 + Ibuprofen-S
